Organism: Aliarcobacter butzleri (strain RM4018) (Arcobacter butzleri)

Sub-pathway: AMP from IMP
Step 1 of 2: Adenylosuccinate synthetase, gene purA (Abu_0132), UniProt A8ER43, EC 6.3.4.4
  IMP + L-aspartate + GTP = N(6)-(1,2-dicarboxyethyl)-AMP + GDP + phosphate + 2 H(+) [RHEA:15753]
  Cofactors: Mg(2+)
  Location: Cytoplasm
  Function: Plays an important role in the de novo pathway of purine nucleotide biosynthesis. Catalyzes the first committed step in the biosynthesis of AMP from IMP.
  Evidence for the pathway: by sequence model

Pathway: AMP biosynthesis via de novo pathway (purine metabolism) in Aliarcobacter butzleri (strain RM4018) (Arcobacter butzleri).
